SEED subsystem: Mercury resistance operon

These notes were added by JenZ when she created the subsystem in May 2005.

"As you can see -- this mercury resistant operon is largely passed around on a few plasmids. And sequenced plasmids generally have the most intact clusters of the mercury resistance proteins.

There are a few mysteries still to be solved -- MerA is a big player and at first I was building the subsystem completely around its presence ... but some organisms have a MerA without the rest of the cluster. Instead MerA is found with other metal transporters / reducers.

Also some of the tuberculosis strains have something that resembles a scavenger of mercury and/or copper -- a two ORF operon with MerT and something like MerP. I could not find any studies to classify the scavengers as perfering Hg to Cu so I did not annotate them.

When i get back to my lab book i will add references.